a 1-acyl-sn-glycero-3-phosphate + a 1,2-diacyl-sn-glycero-3-phospho-(1'-sn-glycerol) = 1-acyl-sn-glycero-3-phospho-(1'-sn-glycerol) + a 1,2-diacyl-sn-glycero-3-phosphate
Rhea reaction RHEA:67748

Left side:
- a 1-acyl-sn-glycero-3-phosphate [1-acyl-sn-glycerol 3-phosphate(2−)]: CHEBI:57970; formula C4H6O7PR, charge -2; SMILES *C(=O)OC[C@@H](O)COP(=O)([O-])[O-]
- a 1,2-diacyl-sn-glycero-3-phospho-(1'-sn-glycerol) [1,2-diacyl-sn-glycero-3-phospho-(1'-sn-glycerol)(1−)]: CHEBI:64716; formula C8H12O10PR2, charge -1; SMILES *C(=O)OC[C@H](COP(=O)([O-])OC[C@@H](O)CO)OC(*)=O
Right side:
- 1-acyl-sn-glycero-3-phospho-(1'-sn-glycerol) [1-acyl-sn-glycero-3-phospho-(1'-sn-glycerol)(1−)]: CHEBI:64840; formula C7H13O9PR, charge -1; SMILES *C(=O)OC[C@@H](O)COP(=O)([O-])OC[C@@H](O)CO
- a 1,2-diacyl-sn-glycero-3-phosphate [1,2-diacyl-sn-glycerol 3-phosphate(2−)]: CHEBI:58608; formula C5H5O8PR2, charge -2; SMILES [1*]C(=O)OC[C@H](COP(=O)([O-])[O-])OC([2*])=O
Reaction SMILES (left to right): *C(=O)OC[C@@H](O)COP(=O)([O-])[O-].*C(=O)OC[C@H](COP(=O)([O-])OC[C@@H](O)CO)OC(*)=O>>*C(=O)OC[C@@H](O)COP(=O)([O-])OC[C@@H](O)CO.[1*]C(=O)OC[C@H](COP(=O)([O-])[O-])OC([2*])=O
Status: approved, chemically balanced.
General form of 1 reaction(s):
- 1-hexadecanoyl-2-(9Z,12Z-octadecadienoyl)-sn-glycero-3-phospho-(1'-sn-glycerol) + 1-(9Z-octadecenoyl)-sn-glycero-3-phosphate = 1-(9Z)-octadecenoyl-2-(9Z,12Z)-octadecadienoyl-sn-glycero-3-phosphate + 1-hexadecanoyl-sn-glycero-3-phospho-(1'-sn-glycerol) (RHEA:67752)

Enzymes curated in Swiss-Prot (10 proteins, 10 organisms):
- Homo sapiens (Human): TAFAZZIN, Tafazzin (Q16635; physiological direction left-to-right and right-to-left; experimental; PMID:19700766)
- Danio rerio (Zebrafish) (Brachydanio rerio): tafazzin, Tafazzin (F1QCP6; physiological direction left-to-right and right-to-left; by similarity)
- Dictyostelium discoideum (Social amoeba): taz, Taffazin (Q54DX7; physiological direction left-to-right and right-to-left; by similarity)
- Erythrocebus patas (Red guenon) (Cercopithecus patas): TAZ, Tafazzin (Q6IV76; physiological direction left-to-right and right-to-left; by similarity)
- Gorilla gorilla gorilla (Western lowland gorilla): TAFAZZIN, Tafazzin (Q6IV83; physiological direction left-to-right and right-to-left; by similarity)
- Macaca mulatta (Rhesus macaque): TAFAZZIN, Tafazzin (Q6IV77; physiological direction left-to-right and right-to-left; by similarity)
- Mus musculus (Mouse): Tafazzin, Tafazzin (Q91WF0; physiological direction left-to-right and right-to-left; by similarity)
- Pan troglodytes (Chimpanzee): TAFAZZIN, Tafazzin (Q6IV84; physiological direction left-to-right and right-to-left; by similarity)
- Pongo pygmaeus (Bornean orangutan): TAFAZZIN, Tafazzin (Q6IV82; physiological direction left-to-right and right-to-left; by similarity)
- Saimiri sciureus (Common squirrel monkey): TAZ, Tafazzin (Q6IV78; physiological direction left-to-right and right-to-left; by similarity)

Literature: PMID:19700766
